Tirap (MGI:MGI:2152213)
Organism: Mus musculus
Type: Gene Ontology causal activity model

Annotated activities:
- Tirap acts causally upstream of or within positive regulation of JUN kinase activity [sequence orthology: PMID 11544529]
- Tirap acts causally upstream of or within cellular response to bacterial lipopeptide (occurs in macrophage) [mutant phenotype: PMID 15690042]
- Tirap acts causally upstream of or within cell surface receptor signaling pathway [sequence orthology: PMID 11544529]
- Tirap acts causally upstream of or within cellular response to lipoteichoic acid (occurs in macrophage) [mutant phenotype: PMID 15690042]
- Tirap acts causally upstream of or within response to bacterium [sequence orthology: PMID 11544529]
- Tirap acts causally upstream of or within defense response to Gram-positive bacterium (input Staphylococcus aureus) [mutant phenotype: PMID 15690042]
- Tirap acts causally upstream of or within myeloid cell differentiation [mutant phenotype: PMID 11526399]
- Tirap acts causally upstream of or within positive regulation of tumor necrosis factor production [mutant phenotype: PMID 15690042]
- Tirap has protein binding; input Myd88 [physical interaction: PMID 11544529]
- Tirap has signaling adaptor activity; part of positive regulation of canonical NF-kappaB signal transduction (part of toll-like receptor 4 signaling pathway) [mutant phenotype, sequence orthology: PMID 11526399, PMID 11544529]